2-octadecanoyl-sn-glycero-3-phosphocholine (cpd40674) in ModelSEED biochemistry

formula C26H54NO7P, charge 0; SMILES CCCCCCCCCCCCCCCCCC(=O)O[C@H](CO)COP(=O)([O-])OCC[N+](C)(C)C; InChIKey IQGPMZRCLCCXAG-RUZDIDTESA-N

Synonyms: (2R)-3-hydroxy-2-(octadecanoyloxy)propyl 2-(trimethylazaniumyl)ethyl phosphate; (2R)-3-hydroxy-2-(stearoyloxy)propyl 2-(trimethylazaniumyl)ethyl phosphate; 2-stearoyllysophosphatidylcholine; LPC (18:0); PC(0:0/18:0); Stearoyl lysophosphatidylcholine

ChEBI 76076

Formed in:
- N-(acetyl)-sphing-4-enine + 1-(9Z)-octadecenoyl-2-octadecanoyl-sn-glycero-3-phosphocholine <=> 1-(9Z-octadecenoyl)-N-(acetyl)-sphing-4-enine + 2-octadecanoyl-sn-glycero-3-phosphocholine (rxn50878)
- 1,2-(9Z-octadecenoyl)-sn-glycero-3-phosphoethanolamine + 1-hexadecanoyl-2-octadecanoyl-sn-glycero-3-phosphocholine <=> H+ + 2-octadecanoyl-sn-glycero-3-phosphocholine + N-hexadecanoyl-1,2-di-(9Z-octadecenoyl)-sn-glycero-3-phosphoethanolamine (rxn53855)
- H2O + 1-hexadecanoyl-2-octadecanoyl-sn-glycero-3-phosphocholine => H+ + Palmitate + 2-octadecanoyl-sn-glycero-3-phosphocholine (rxn54096)
- 1-nonadecanoyl-sn-glycero-3-phosphocholine + 1-(9Z)-octadecenoyl-2-octadecanoyl-sn-glycero-3-phosphocholine <=> 1-nonadecanoyl-2-(9Z-octadecenoyl)-sn-glycero-3-phosphocholine + 2-octadecanoyl-sn-glycero-3-phosphocholine (rxn56332)